Pathway figure: Model depicting autophagy receptor recruitment to depolarized mitochondria over time
Paper: Dynamic recruitment and activation of ALS-associated TBK1 with its target optineurin are required for efficient mitophagy. Andrew S. Moore, et al. Proc Natl Acad Sci U S A. 2016 Jun 14;113(24):E3349-E3358. PMC4914160, F10
Candidate Homo sapiens genes, from OCR of the figure and alias matching: PINK1, TAX1BP1, OPTN, TBK1

Caption: Model depicting autophagy receptor recruitment to depolarized mitochondria over time. (1) Before a depolarizing injury, mitochondria are elongated and motile. (2) Within 15 min of injury, damaged mitochondria recruit PINK1 and Parkin, resulting in the phosphoubiquitination of outer membrane proteins and mitochondrial fragmentation. (3) Twenty-five minutes after initial damage, and within ∼10 min of the first Parkin recruitment, autophagy receptors OPTN, TAX1BP1, and NDP52 are weakly recruited to the surface of fragmented mitochondria. OPTN shuttles its upstream kinase TBK1 to the mitochondrial surface. Expression of the Parkinson’s disease-associated Parkin-T240R mutant blocks recruitment of all three receptors. Additionally, ALS-linked OPTN-E478G and OPTN-Q398X mutants are not recruited to ubiquitinated mitochondria. (4) Within 5–10 min of weak autophagy receptor recruitment, a small number of mitochondria display enhanced autophagy receptor recruitment and stabilization, coincident with the recruitment of the autophagosome membrane protein LC3. This step is dependent on TBK1 phosphorylation of OPTN S177, and is blocked in cells expressing ALS-linked TBK1-E696K. Although OPTN and TAX1BP1 depend on TBK1 activity in this pathway, NDP52 can stabilize on mitochondria and facilitate autophagic engulfment of mitochondria even in the absence of TBK1. Thus, high levels of NDP52 can compensate for OPTN or TBK1 loss of function. (5) By 40–45 min after the initial damage, fully formed autophagosomes develop around mitochondria, effectively sequestering the damaged organelles from the surrounding cytosol. Bolded mutants have been linked to neurodegenerative disease.
